Relations of Homo sapiens RIMKLBP1 in Comparative Toxicogenomics Database, through Pathway Commons

RIMKLBP1 is affected by sodium arsenite [PMID 25879800].